A mathematical model

Component NatP
  values: NatP = 6e+06 molecules
  d(NatP)/dtime = v1 + v5 - v2
Component MisP
  values: MisP = 0 molecules
  d(MisP)/dtime = v2 + v4 - (v3 + v6 + 2 * v7)
Component MCom
  values: MCom = 0 molecules
  d(MCom)/dtime = v3 - (v4 + v5)
Component Hsp90
  values: Hsp90 = 300000 molecules
  d(Hsp90)/dtime = v5 + v4 + v9 + v16 - (v3 + v8 + v17)
Component HCom
  values: HCom = 5900 molecules
  d(HCom)/dtime = v8 - v9
Component HSF1
  values: HSF1 = 100 molecules
  d(HSF1)/dtime = v9 + 2 * v13 + v12 - (v8 + 2 * v10 + v11)
Component DiH
  values: DiH = 0 molecules
  d(DiH)/dtime = v10 + v12 - (v11 + v13)
Component TriH
  values: TriH = 0 molecules
  d(TriH)/dtime = v11 + v15 - (v12 + v14)
Component HSE_TriH
  values: HSE_TriH = 0 molecules
  d(HSE_TriH)/dtime = v14 + v16 - (v15 + v16)
Component HSE
  values: HSE = 1 molecules
  d(HSE)/dtime = v15 - v14
Component AggP
  values: AggP = 0 molecules
  d(AggP)/dtime = v7 + 2 * v7b - v7b
Component ROS
  values: ROS = 100 molecules
  d(ROS)/dtime = v2 + v20 - (v2 + v21)
Component ATP
  values: ATP = 10000 molecules
  d(ATP)/dtime = v18 - (v5 + v6 + v17 + v19)
Component ADP
  values: ADP = 1000 molecules
  d(ADP)/dtime = v5 + v6 + v17 + v19 - v18
Component v1
  values: k1 = 10 flux
  v1 = k1
Component v2
  values: k2 = 2e-05 second order rate constant
  v2 = k2 * NatP * ROS
Component v3
  values: k3 = 50 second order rate constant
  v3 = k3 * MisP * Hsp90
Component v4
  values: k4 = 1e-05 first order rate constant
  v4 = k4 * MCom
Component v5
  values: k5 = 4e-06 second order rate constant
  v5 = k5 * MCom * ATP
Component v6
  values: k6 = 6e-07 second order rate constant
  v6 = k6 * MisP * ATP
Component v7
  values: k7 = 1e-07 second order rate constant
  v7 = k7 * MisP * MisP
Component v7b
  values: k7 = 1e-07 second order rate constant
  v7b = k7 * MisP * AggP
Component v8
  values: k8 = 500 second order rate constant
  v8 = k8 * HSF1 * Hsp90
Component v9
  values: k9 = 1 first order rate constant
  v9 = k9 * HCom
Component v10
  values: k10 = 0.01 second order rate constant
  v10 = k10 * HSF1 * HSF1
Component v11
  values: k11 = 100 second order rate constant
  v11 = k11 * DiH * HSF1
Component v12
  values: k12 = 0.5 first order rate constant
  v12 = k12 * TriH
Component v13
  values: k13 = 0.5 first order rate constant
  v13 = k13 * DiH
Component v14
  values: k14 = 0.05 second order rate constant
  v14 = k14 * HSE * TriH
Component v15
  values: k15 = 0.08 first order rate constant
  v15 = k15 * HSE_TriH
Component v16
  values: k16 = 1000 first order rate constant
  v16 = k16 * HSE_TriH
Component v17
  values: k17 = 8.02e-09 second order rate constant
  v17 = k17 * Hsp90 * ATP
Component v18
  values: k18 = 12 first order rate constant
  v18 = k18 * ADP
Component v19
  values: k19 = 0.02 first order rate constant
  v19 = k19 * ATP
Component v20
  values: k20 = 0.1 flux
  v20 = k20
Component v21
  values: k21 = 1e-05 first order rate constant
  v21 = k21 * ROS

This is Modelling the Actions of Chaperones and Their Role in Ageing (CellML model, repository ModelEngineering/ExplorerSB).

Publication: PMID 15610770

This CellML version of the model has been checked in COR and PCEnv and the model runs to replicate the results as shown in figure 4 of the published paper. The units have been checked and are consistent. This CellML description is deterministic, unlike the stochastic model created and preferred by the authors. A few equations are therefore different from the model in the Biomodels database, such as the rate equations describing the dimerisation of HSF1 and the aggregation of MisP, and the graphs produced have smooth curves since random fluctuations of the intracellular preocesses are not taken into account.
ABSTRACT: Many molecular chaperones are also known as heat shock proteins because they are synthesised in increased amounts after brief exposure of cells to elevated temperatures. They have many cellular functions and are involved in the folding of nascent proteins, the re-folding of denatured proteins, the prevention of protein aggregation, and assisting the targeting of proteins for degradation by the proteasome and lysosomes. They also have a role in apoptosis and are involved in modulating signals for immune and inflammatory responses. Stress-induced transcription of heat shock proteins requires the activation of heat shock factor (HSF). Under normal conditions, HSF is bound to heat shock proteins resulting in feedback repression. During stress, cellular proteins undergo denaturation and sequester heat shock proteins bound to HSF, which is then able to become transcriptionally active.
The induction of heat shock proteins is impaired with age and there is also a decline in chaperone function. Aberrant/damaged proteins accumulate with age and are implicated in several important age-related conditions (e.g. Alzheimers disease, Parkinsons disease, and cataract). Therefore, the balance between damaged proteins and available free chaperones may be greatly disturbed during ageing. We have developed a mathematical model to describe the heat shock system.
The complete original paper reference is cited below:
Modelling the actions of chaperones and their role in ageing, Carole J. Proctor, Csaba Soti, Richard J. Boys, Colin S. Gillespie, Daryl P. Shanley, Darren J. Wilkinson, Thomas B.L. Kirkwood, 2005, Mech Ageing Dev. , 126(1), 119-131. PubMed ID: 15610770